Carbamazepine + NADPH + H+ + Oxygen <=> 3-Hydroxycarbamazepine + NADP+ + H2O
KEGG reaction R08313

[Equation]
Carbamazepine + NADPH + H+ + Oxygen <=> 3-Hydroxycarbamazepine + NADP+ + H2O

[Compounds]
- H2O (C00001, H2O)
- NADPH (C00005, C21H30N7O17P3)
- NADP+ (C00006, C21H29N7O17P3)
- Oxygen (C00007, O2)
- H+ (C00080, H)
- Carbamazepine (C06868, C15H12N2O)
- 3-Hydroxycarbamazepine (C16602, C15H12N2O2)

[Substrate-product pairs]
- NADPH / NADP+ (RC00001)
- Carbamazepine / 3-Hydroxycarbamazepine (RC00490)

[Pathways]
- Drug metabolism - cytochrome P450 (map00982)

[Enzymes]
- (EC 1.14.14.-)

[Orthologs]
- cytochrome P450 family 3 subfamily A4 (CYP3A4, K17689): human CYP3A4
- cytochrome P450 family 2 subfamily B6 (CYP2B6, K17709): human CYP2B6

[Comment]
- CYP3A4, CYP2B6
